Mir146 (MGI:MGI:2676831)
Organism: Mus musculus
Type: Gene Ontology causal activity model

Annotated activities:
- Mir146 acts causally upstream of or within cellular response to estrogen stimulus [PMID 18791161]
- Mir146 acts causally upstream of or within regulation of gene expression [PMID 18791161]
- Mir146 acts causally upstream of or within regulation of gene expression (input Traf6) [PMID 26458771]
- Mir146 acts causally upstream of or within miRNA-mediated post-transcriptional gene silencing (input Traf6) [PMID 26458771]
- Mir146 acts causally upstream of or within myeloid cell differentiation [PMID 26458771]
- Mir146 acts causally upstream of or within response to oxygen levels [PMID 18723672]
- Mir146 acts causally upstream of or within cellular response to lipopolysaccharide [PMID 18791161]
- Mir146 acts causally upstream of or within sensory perception of sound [PMID 23646144]
- Mir146 acts causally upstream of or within cellular response to leukemia inhibitory factor [PMID 20439489]
- Mir146 acts causally upstream of or within cellular response to decreased oxygen levels [PMID 19147652]
Other statements:
- Mir146 (located in synapse) [PMID 22897173]